Relations of Homo sapiens DNMBP in Comparative Toxicogenomics Database, through Pathway Commons
Gene-to-gene relations here were derived automatically, often by joining two papers through a shared chemical. They need not mean that one gene acts on the other.

DNMBP has its expression controlled by TGFB1 [PMID 30165855].
DNMBP has its state changed by AQP7 [PMID 11972053, 32406909]; AQP9 [PMID 11972053, 19341753, 32406909]; AS3MT [PMID 28537708, 32406909]; CTSL [PMID 23968587, 32406909]; GSTO1 [PMID 16930657, 32406909]; PNP [PMID 12928150, 19248796, 32406909]; SLCO1B1 [PMID 16479312, 32406909].
DNMBP is affected by (-)-demecolcine [PMID 23649840]; 17beta-estradiol [PMID 14699072, 19619570, 22574217, 30165855, 31614463]; 2,3,7,8-tetrachlorodibenzodioxine [PMID 19619570, 22903824, 33387578]; 2-palmitoylglycerol [PMID 37199045]; 4,4'-sulfonyldiphenol [PMID 31601247]; Aflatoxin B2 alpha [PMID 30157460]; Arsenic [PMID 25304211]; Arsenic Trioxide [PMID 27829220]; Copper [PMID 20971185]; Delta(9)-tetrahydrocannabinol [PMID 16597638]; FR900359 [PMID 37730182]; N(alpha)-methyl-L-tryptophan [PMID 31054353]; Vincristine [PMID 23649840]; aflatoxin B1 [PMID 27153756, 30157460]; arsenite(3-) [PMID 32406909]; benzo[a]pyrene [PMID 27901495, 30157460]; bisphenol A [PMID 31601247]; cadmium dichloride [PMID 25596134]; caffeine [PMID 35688186]; carbamazepine [PMID 25979313]; chloroacetaldehyde [PMID 25596134]; crocidolite asbestos [PMID 18687144]; dioxygen [PMID 25596134]; ifosfamide [PMID 25596134]; paracetamol [PMID 22230336, 33387578].
DNMBP is affected by poly(ethylene glycol) [PMID 24888373]; raloxifene hydrochloride [PMID 14699072]; sodium arsenite [PMID 25493608]; sunitinib [PMID 31533062]; tamoxifen [PMID 14699072]; tert-butyl hydroperoxide [PMID 15336504]; urethane [PMID 28818685]; valproic acid [PMID 25979313].
DNMBP is in a complex with G3BP1.